Caption: Cholesterol biosynthetic pathway and the key inhibitors.
Paper: Targeting cholesterol synthesis increases chemoimmuno-sensitivity in chronic lymphocytic leukemia cells. Indira Benakanakere, et al. Exp Hematol Oncol. 2014;3:24-24. PMC4231203, F2
Pathway figure: Cholesterol biosynthetic pathway and the key inhibitors
